Organism: Homo sapiens
Source: HPMR, mainclass

Members (35):
1. CNTFR, CRLF1, CSF1R, CSF2RA, CSF3R, EPOR, IL11RA, IL12RB1, IL12RB2, IL13RA1, IL13RA2, IL15RA, IL18R1, IL18RAP, IL1R1, IL1R2, IL1RAPL1, IL1RAPL2, IL1RL1, IL21R, IL23R, IL2RA, IL2RB, IL2RG, IL31RA, IL3RA, IL4R, IL6R, IL6ST, IL7R, IL9R, LEPR, LIFR, OSMR, PRLR

Category: Cytokine Type 1 receptors